SPATA13: pathway-derived functional interactions
Reactome functional interaction network. Organism: Homo sapiens.

SPATA13 acts on [activation, catalysis] CDC42.
SPATA13 acts on [activation] RAC1.
SPATA13 is functionally linked, without direction, to [same complex] APC.